3-Hydroxypropenoate
KEGG compound C12069

Properties
* Formula: C3H4O3
* Exact mass: 88.016
* Mol weight: 88.0621

Cross-references
* PubChem: 14222
* ChEBI: 29480
* NIKKAJI: J1.201.642E
